Glyoxylate metabolism
Organism: Homo sapiens. WikiPathways WP5166.
Classified as: native cell; primary hyperoxaluria pathway; primary hyperoxaluria; hepatocyte; primary hyperoxaluria type 2; inherited metabolic disorder; disease pathway; primary hyperoxaluria type 2 pathway; hyperoxaluria pathway; glycine metabolic pathway; primary hyperoxaluria type 3; D-alanine metabolic pathway; primary hyperoxaluria type 1 pathway; primary hyperoxaluria type 1

The glyoxylate metabolism in hepatocytes is affected by primary hyperoxaluria (PH) types 1-3, leading to glyoxylate accumulation and hence, increased oxalate production, which is transported out of the hepatocytes by SLC26a1 transporters on the basolateral membrane into the blood and consequently, the kidneys, where it causes the occurrence of CaOx (calcium + oxalate) crystal deposition and hence, kidney stones. PH1 is caused due to a mutation of the AGT (glyoxylate aminotransferase) trimer, responsible for the conversion of glyoxylate into pyruvate in the peroxisome. PH2 is caused by mutations of glyoxylate reductase (GR), that converts 3-hydroxypyruvate into D-glycerate in the cytosol. It also catalyses the conversion of glyoxylate into glycolate. PH3 is linked to mutations on the HOGA1 gene, yielding the tetramer 4‐hydroxy‐2‐oxoglutarate aldolase, which acts in the mitochondrion to convert 4-hydroxy-2-oxoglutarate to glyoxylate.
Secondary hyperoxaluria is caused by (1) increased absorption of dietary oxalate through the GI tract or (2) increased consumption of dietary oxalate.
There is an abundance of knowledge gaps in this pathway, specifically regarding the peroxisomal and mitochondrial transporters for several metabolites.
This pathway is based on Physicians Guide to the Diagnosis, Treatment, and Follow-up of Inherited Metabolic Diseases by Nenad Blau Chapter 28 (Hyperoxalurias) (ISBN 3642403360).

Interactions:
- Secondary hyperoxaluria -> Oxalate (dashed line)
- Oxalate + Calcium -> Blood (dashed line)
- Blood -> Kidney
- Kidney -> Tissue deposition and CaOx kidney stones
- Hydroxyproline -> Hydroxyproline (catalysed by Unknown mitochondrial HPRO carrier; dashed line)
- Hydroxyproline => C5H6NO3 (catalysed by HYPDH (PRODH2); Rhea 52512)
- C5H6NO3 -> C5H8NO5 (catalysed by 2x1P5CDH (ALDH4A1) complex; Rhea 24943)
- C5H8NO5 -> HOG (catalysed by 2xAspAT (GOT2) complex; Rhea 21826)
- HOG => Glyoxylate + Pyruvate (catalysed by 4xHOGA1 complex; linked disease: Primary hyperoxaluria III; Rhea 18170)
- HOG -> HOG (dashed line)
- Glyoxylate => Oxalate (catalysed by 4xLDH5 (LDHA) complex; Rhea 14838)
- Glyoxylate -> Glyoxylate (catalysed by Unknown glyoxylate carrier)
- Oxalate -> Oxalate
- Oxalate -> SLC26A1
- SLC26A1 -> Oxalate
- Glyoxylate -> Oxalate (catalysed by 4xLDH5 (LDHA) complex; Rhea 14837)
- Glyoxylate -> Glyoxylate (catalysed by Unknown peroxisomal glyoxylate carrier)
- Glyoxylate -> Glycolate (catalysed by GRHPR; linked disease: Primary hyperoxaluria II; Rhea 10994)
- Glyoxylate + L-Alanine => Pyruvate + Glycine (catalysed by 2xAGT (AGXT) complex; linked disease: Primary hyperoxaluria I; Rhea 24249)
- Pyruvate + L-Serine => 3-hydroxypyruvate + L-Alanine + Conversion [extracellular region] + Connection to disease or Multistep process [extracellular region] + Translocation [extracellular region] (catalysed by 2xAGT (AGXT) complex; this step catalyses Catalysis [extracellular region]; this step stimulates Stimulation [extracellular region]; Rhea 22853)
- 3-hydroxypyruvate -> 3-hydroxypyruvate
- 3-hydroxypyruvate => L-glycerate (catalysed by 4xLDH5 (LDHA) complex; dashed line)
- 3-hydroxypyruvate => D-glycerate (catalysed by GRHPR; linked disease: Primary hyperoxaluria II; Rhea 17907)
- D-glycerate -> [Gluconeogenesis] (dashed line)
- Glycolate -> Glyoxylate (catalysed by GO (HAO1); Rhea 25312)
- Glycolate -> Glycolate (catalysed by 3xPXMP2 complex)
- Glycolate -> Glyoxylate + Oxalate (catalysed by GO (HAO1); Rhea 25312)
- Glycine => Glyoxylate (catalysed by DAO; Rhea 11533)
- HOG -| GRHPR (PMID 28271480)
- Glycolate => Glyoxylate (catalysed by GO (HAO1); Rhea 25312)
- Glycolate -> Glycolate

Genes and proteins (11): SLC26A1, PRODH2, PXMP2, HOGA1, GRHPR, HAO1, LDHA, DAO, AGXT, ALDH4A1, GOT2

Metabolites: C5H6NO3, Calcium, HOG, Pyruvate, Glyoxylate, Oxalate, L-Alanine, Glycine, 3-hydroxypyruvate, L-Serine, D-glycerate, L-glycerate, FAD, Hydroxyproline, Glycolate, C5H8NO5

Linked pathways: Gluconeogenesis
Diagram labels: Legend; Disease; Metabolite; Excessive dietary oxalate intake or increased intestinal oxalate absorption; Protein; Pathway; Protein complex; Liver; Basolateral membrane; Mitochondrial matrix; Mitochondrial intermembrane space; D-amino acid oxidase- FAD complex; Cytosol; Peroxisome; Hepatocyte; Lumen
Notes on components:
- C5H6NO3: (3R,5S)-1-pyrroline-3-hydroxy-5-carboxylate
- HYPDH (PRODH2): Hydroxyproline dehydrogenase
- PXMP2: Peroxisomal membrane protein 2
- HOG: 4-hydroxy-2-oxoglutarate
- HOGA1: 4-hydroxy-2-oxoglutarate aldolase 1
- GRHPR: Also called D-glycerate dehydrogenase (GDH), and hydroxypyruvate reductase
- GRHPR: Abbreviated with GR or GRHPR
- LDH5 (LDHA): L-lactate dehydrogenase
- DAO: D-amino-acid oxidase
- HOG: What is happening here?
- FAD: Flavin adenine dinucleotide
- AGT (AGXT): Serine-pyruvate transaminase, SPT
- AGT (AGXT): Also: Alanine-glyoxylate aminotransferase
- HOGA1: 4-hydroxy-2-oxoglutarate aldolase
- Hydroxyproline: trans-4-hydroxy-L-proline
- 1P5CDH (ALDH4A1): Delta-1-pyrroline-5-carboxylate dehydrogenase, mitochondrial
- AspAT (GOT2): aspartate aminotransferase
- GO (HAO1): Glycolate oxidase
- GO (HAO1): Hydroxyacid oxidase
- LDH5 (LDHA): Consists of four M-subunits (found in muscle and liver), coded by LDHA gene
- Unknown peroxisomal glyoxylate carrier: Cytosolic glyoxylate can enter the peroxisome but the carrier that mediates its entry has not been identified (Wanders et al. 2016).
- Unknown mitochondrial HPRO carrier: Id: R-HSA-8953316.2 (found on Reactome)
- AGT (AGXT): Serine-pyruvate transaminase
- C5H8NO5: erythro-4-hydroxy-L-glutamate(1−)
Literature for components:
- SLC26A1: PMID 31107247, 30405874
- DAO: PMID 28271480
- HOG: PMID 31696211
- FAD: PMID 28271480
- AspAT (GOT2): PMID 26655602
- Hydroxyproline: PMID 31696211, 31107247
- LDH5 (LDHA): PMID 29914758
- Unknown peroxisomal glyoxylate carrier: PMID 26858947
- Unknown glyoxylate carrier: PMID 26858947
- Unknown mitochondrial HPRO carrier: PMID 8915003
References:
- Li X et al. (2015) Metabolism of (13)C5-hydroxyproline in mouse models of Primary Hyperoxaluria and its inhibition by RNAi therapeutics targeting liver glycolate oxidase and hydroxyproline dehydrogenase. https://europepmc.org/article/med/26655602. PMID 26655602
- Atlante A et al. (1996) Carrier-mediated transport controls hydroxyproline catabolism in heart mitochondria from spontaneously hypertensive rat. FEBS Lett. PMID 8915003
- Jiang H et al. (2018) Downregulated Expression of Solute Carrier Family 26 Member 6 in NRK-52E Cells Attenuates Oxalate-Induced Intracellular Oxidative Stress. Oxid Med Cell Longev. PMID 30405874
- Stevens JS et al. (2019) Lactate dehydrogenase 5: identification of a druggable target to reduce oxaluria https://pubmed.ncbi.nlm.nih.gov/31107247/. PMID 31107247
- Dindo M et al. (2021) Dimerization Drives Proper Folding of Human Alanine:Glyoxylate Aminotransferase But Is Dispensable for Peroxisomal Targeting. J Pers Med. PMID 33917320
- Rokka A et al. (2009) Pxmp2 is a channel-forming protein in Mammalian peroxisomal membrane. PLoS One. PMID 19352492
- Wanders RJ et al. (2015) Metabolic Interplay between Peroxisomes and Other Subcellular Organelles Including Mitochondria and the Endoplasmic Reticulum. Front Cell Dev Biol. PMID 26858947
- Grant Pearce F et al. (2017) Dihydrodipicolinate Synthase: Structure, Dynamics, Function, and Evolution https://pubmed.ncbi.nlm.nih.gov/28271480/. PMID 28271480
- Lai C et al. (2018) Specific Inhibition of Hepatic Lactate Dehydrogenase Reduces Oxalate Production in Mouse Models of Primary Hyperoxaluria. Mol Ther. PMID 29914758
- Huang A et al. (2019) Regulation of human 4-hydroxy-2-oxoglutarate aldolase by pyruvate and α-ketoglutarate: implications for primary hyperoxaluria type-3 https://pubmed.ncbi.nlm.nih.gov/31696211/. PMID 31696211